EC 5.4.2.2, phosphoglucomutase (SABIO-RK enzyme)
Other names: alpha-D-glucose 1,6-phosphomutase; glucose phosphomutase; phosphoglucose mutase
Class: Isomerases > Intramolecular transferases (mutases) > Phosphotransferases (phosphomutases)

Reactions measured:
- D-Glucose 1-phosphate <-> alpha-D-Glucose 6-phosphate
- D-Ribose 1-phosphate <-> D-Ribose 5-phosphate
- Glycerate 1,3-bisphosphate + D-Glucose 1-phosphate <-> Glycerate 3-phosphate + D-Glucose 1,6-bisphosphate
- alpha-D-Ribose 1-phosphate <-> alpha-D-Ribose 5-phosphate
- alpha-D-Hexose 1-phosphate <-> alpha-D-Hexose 6-phosphate
- D-Glucose 1-phosphate <-> D-Glucose 6-phosphate
- 6-Aminoglucose 6-phosphate <-> 6-Aminoglucose 1-phosphate
- alpha-D-Glucose 1-phosphate <-> alpha-D-Glucose 6-phosphate
- 2-Deoxyglucose 6-phosphate <-> alpha-2-Deoxyglucose 1-phosphate
- Glucose 1-phosphate <-> Glucose 6-phosphate
- D-Mannose 6-phosphate <-> D-Mannose 1-phosphate
- H2O + alpha-D-Glucose 1,6-bisphosphate <-> alpha-D-Glucose 6-phosphate + Phosphate